SoxR - Sphingomonadales
Sphingomonadales, RegPrecise 3

Biological process: Superoxide stress response
Effector: Paraquat
Regulator family: MerR
Regulator type: Transcription factor
Regulation mode: activator (repressor)
Genomes: Erythrobacter sp. NAP1 (1 genes); Novosphingobium aromaticivorans DSM 12444 (2 genes); Erythrobacter litoralis HTCC2594 (1 genes); Sphingopyxis alaskensis RB2256 (3 genes)
Most common sites: ATCTCAAGTTAGGTTGAGGT, ATCTCAAGCTAACTTGAGGT, ACCTCAAGTCAGCTTGAGGT, ATCTGAACCTCACTTCAGCT, ACCTCCACTGCACTTGAGCT

Regulated gene orthologs, most conserved first:
- PF00903 (Glyoxalase/bleomycin resistance protein/dioxygenase): 4 of 4 genomes (NAP1_02240, Saro_0953, ELI_02955, Sala_2166)
- nhoA (N-hydroxyarylamine O-acetyltransferase (EC 2.3.1.118)): 2 of 4 genomes (Saro_0952, Sala_2373)
